# ywnA to ywnB operon

Organism: Bacillus subtilis 168
Source: SubtiWiki

Genes in order:
1. ywnA (BSU_36630): unknown
2. ywnB (BSU_36620): unknown
